Caption: Central carbon metabolism of C. autoethanogenum and envisioned heterologous pathway for the production of ethyl acetate. Pta: phosphotransacetylase, AckA: acetate kinase, AOR: aldehyde:ferredoxin oxidoreductase, AdhE: bi-functional aldehyde/alcohol dehydrogenase, Ald: CoA-dependent acetaldehyde dehydrogenase, Adh: alcohol dehydrogenase and AAT: alcohol acetyltransferase
Paper: Metabolic engineering of Clostridium autoethanogenum for ethyl acetate production from CO. James C. Dykstra, et al. Microb Cell Fact. 2022;21:243. PMC9686113, F1
Pathway figure: Metabolic engineering of Clostridium autoethanogenum for ethyl acetate production from CO
